glutaryl-CoA(5-)
Type: small molecule
Organism: Homo sapiens
Identifier: CHEBI:57378

Curated causal relations that act on it:
- ACOT4 (Peroxisomal succinyl-coenzyme A thioesterase) down-regulates the quantity of glutaryl-CoA(5-) (small molecule) by chemical modification.
  Evidence (PMID 33148467): The acyl-CoA thioesterase (ACOT) family catalyses the hydrolysis of acyl-CoA thioesters to their corresponding non-esterified fatty acid and coenzyme A (CoA).
- ACOT8 (Acyl-coenzyme A thioesterase 8) down-regulates the quantity of glutaryl-CoA(5-) (small molecule) by chemical modification.
  Evidence (PMID 33148467): The acyl-CoA thioesterase (ACOT) family catalyses the hydrolysis of acyl-CoA thioesters to their corresponding non-esterified fatty acid and coenzyme A (CoA).